3-Hydroxyquinine
KEGG compound C07344

[Properties]
Formula: C20H24N2O3
Exact mass: 340.1787
Mol weight: 340.4162

[Reactions]
Quinine + [Reduced NADPH---hemoprotein reductase] + Oxygen <=> 3-Hydroxyquinine + [Oxidized NADPH---hemoprotein reductase] + H2O (R05727, EC 1.14.14.55)

[Classification]
Phytochemical compounds > Alkaloids > Alkaloids derived from tryptophan and anthranilic acid > Quinoline alkaloids

[Cross-references]
CAS: 78549-61-8
PubChem: 9551
ChEBI: 17685
NIKKAJI: J410.729B
